MNXR121037: reaction in the MetaNetX namespace

Reaction: NADH (MNXM10) + tert-butyl formate (MNXM165169) + H(+) (MNXM1) = tert-butoxymethanol (MNXM163585) + NAD(+) (MNXM8)
Mass and charge balanced.
Compounds:
- NADH (MNXM10; chebi:57945), C21H27N7O14P2, charge -2, SMILES NC(=O)C1=CN([C@@H]2O[C@H](COP(=O)([O-])OP(=O)([O-])OC[C@H]3O[C@@H](N4C=NC5=C4N=CN=C5N)[C@H](O)[C@@H]3O)[C@@H](O)[C@H]2O)C=CC1
- tert-butyl formate (MNXM165169; metacycM:CPD-19044), C5H10O2, charge 0, SMILES CC(C)(C)OC=O
- H(+) (MNXM1; mnx:PROTON), H, charge 1, SMILES [H+]
- tert-butoxymethanol (MNXM163585; metacycM:CPD-19043), C5H12O2, charge 0, SMILES CC(C)(C)OCO
- NAD(+) (MNXM8; chebi:57540), C21H26N7O14P2, charge -1, SMILES NC(=O)C1=CC=C[N+]([C@@H]2O[C@H](COP(=O)([O-])OP(=O)([O-])OC[C@H]3O[C@@H](N4C=NC5=C4N=CN=C5N)[C@H](O)[C@@H]3O)[C@@H](O)[C@H]2O)=C1
EC numbers: 1.1.1.M26

The same reaction in each source database:
- MetaCyc RXN-17613: tert-butoxymethanol + NAD+ => tert-butyl formate + NADH + H+
- ModelSEED rxn46809: NAD + tert-butoxymethanol = NADH + H+ + tert-butyl formate
